glutamate-pyruvate aminotransferase

Organism: Homo sapiens

Subunits:
Kynurenine--oxoglutarate transaminase 1 (CCBL1, UniProt Q16773), 2 copies, EC 2.6.1.7; 4.4.1.13; 2.6.1.64. Catalyzes the irreversible transamination of the L-tryptophan metabolite L-kynurenine to form kynurenic acid (KA). Metabolizes the cysteine conjugates of certain halogenated alkenes and alkanes to form reactive metabolites. Catalyzes the beta-elimination of S-conjugates and Se-conjugates of L-(seleno)cysteine, resulting in the cleavage of the C-S or C-Se bond.
Probable inactive 1-aminocyclopropane-1-carboxylate synthase-like protein 2 (ACCSL, UniProt Q4AC99), 2 copies

Reactions catalysed:
Pyruvic acid + L-Glutamic acid => Oxoglutaric acid + L-Alanine
L-Kynurenine => Kynurenic acid